IFN-lambda receptor-IFN-lambda1 complex
Homo sapiens, CORUM

This receptor is utilized by all three IFN-lambda proteins, IFN-lambda1, IFN-lambda2 and IFN-lambda3, for signaling. The subunit CRF2-4 (IL10RB) is a shared receptor component within the IL-10 and IL-22 receptor complexes.

Synonyms: IFN-lambdaR1-IL-10R receptor-IFN-lambda1 complex; IFNLR1-IL10RB-IFNL1 complex
Functions: cytokine-mediated signaling pathway; type III interferon-mediated signaling pathway; innate immune response; regulation of receptor signaling pathway via JAK-STAT; defense response to virus
Cell line: COS-1 cells, transfected with human genes
Purification: cross-linking study
Reference: PMID 12483210

Subunits (3):
- IFNLR1 (interferon lambda receptor 1): Interferon lambda receptor 1
- IFNL1 (interferon lambda 1): Interferon lambda-1
- IL10RB (interleukin 10 receptor subunit beta): Interleukin-10 receptor subunit beta
